MNXR161358: Phospholipid: diacylglycerol acyltransferase (16:1(9Z)/16:1(9Z)/18:3(6Z,9Z,12Z))

Reaction: 1-16:1(9Z)-2-lysophosphatidylcholine + Triacylglycerol (16:1(9Z)/16:1(9Z)/18:3(6Z,9Z,12Z)) = Phosphatidylcholine(16:1(9Z)/18:3(6Z,9Z,12Z)) + 1,2-Diacyl-sn-glycerol (dihexadec-9-enoyl, n-C16:1)
Not balanced or not checked.
Compounds:
- 1-16:1(9Z)-2-lysophosphatidylcholine (MNXM1091650; biggM:1agpc161)
- Triacylglycerol (16:1(9Z)/16:1(9Z)/18:3(6Z,9Z,12Z)) (MNXM1094198; biggM:tag1619Z1619Z183n6)
- Phosphatidylcholine(16:1(9Z)/18:3(6Z,9Z,12Z)) (MNXM1093739; biggM:pc1619Z183n6)
- 1,2-Diacyl-sn-glycerol (dihexadec-9-enoyl, n-C16:1) (MNXM3774; biggM:12dgr161), C35H64O5, charge 0, SMILES CCCCCCC=CCCCCCCCC(=O)OCC(CO)OC(=O)CCCCCCCC=CCCCCCC

The same reaction in each source database:
- BiGG PLDAGAT_HDE_HDE_GLNA_PC_3_c (Phospholipid: diacylglycerol acyltransferase (16:1(9Z)/16:1(9Z)/18:3(6Z,9Z,12Z))): 1-16:1(9Z)-2-lysophosphatidylcholine + Triacylglycerol (16:1(9Z)/16:1(9Z)/18:3(6Z,9Z,12Z)) = 1,2-Diacyl-sn-glycerol (dihexadec-9-enoyl, n-C16:1) + Phosphatidylcholine(16:1(9Z)/18:3(6Z,9Z,12Z))
